# ATX1, histone-lysine N-methyltransferase ATX1 (Arabidopsis thaliana)

Lipid-related gene in the LIPID MAPS Proteome Database (LMP010463). Gene ID 817721. UniProt Q9C5X4.

Synonyms: homologue of trithorax; SDG27; SET DOMAIN PROTEIN 27; T9H9.17; T9H9_17
EC Number: 2.1.1.43
Summary: Encodes a homolog of trithorax, a histone-lysine N-methyltransferase. Involved in trimethylating histone H3-lysine 4. Involved in the formation, placement, and identity of flower organs. Role in regulation of homeotic genes. Functions as a receptor of phosphatidylinositol 5-phosphate. Localizes to cytoplasm, plasma membrane and nuclei, shifting to nuclei in the presence of PI5P.
GO function: histone-lysine N-methyltransferase activity (IDA); phosphatidylinositol-5-phosphate binding (IDA); transcription regulatory region DNA binding (IDA); zinc ion binding (IEA)
GO process: histone H3-K4 methylation (IDA); intracellular signal transduction (IEA); regulation of flower development (IMP); regulation of transcription, DNA-templated (IMP); specification of floral organ identity (IMP)
GO component: cytoplasm (IDA); nucleus (IDA); plasma membrane (IDA)
Domains: FY-rich, C-terminal; FY-rich, N-terminal; Lamin-B receptor of TUDOR domain; PWWP domain; Post-SET domain; Protein kinase C-like, phorbol ester/diacylglycerol-binding domain; SET domain; Zinc finger, FYVE/PHD-type; Zinc finger, PHD-finger; Zinc finger, PHD-type; Zinc finger, PHD-type, conserved site; Zinc finger, RING/FYVE/PHD-type